Organism: Pasteurella multocida (strain Pm70)

Sub-pathway: protein N(6)-(lipoyl)lysine from octanoyl-[acyl-carrier-protein]
Step 1 of 2: Octanoyltransferase, gene lipB (PM1929), UniProt P57977, EC 2.3.1.181
  octanoyl-[ACP] + L-lysyl-[protein] = N(6)-octanoyl-L-lysyl-[protein] + holo-[ACP] + H(+) [RHEA:17665]
  Location: Cytoplasm
  Evidence for the pathway: by sequence model
Step 2 of 2: Lipoyl synthase, gene lipA (PM1930), UniProt P57978, EC 2.8.1.8
  [[Fe-S] cluster scaffold protein carrying a second [4Fe-4S](2+) cluster] + N(6)-octanoyl-L-lysyl-[protein] + 2 oxidized [2Fe-2S]-[ferredoxin] + 2 S-adenosyl-L-methionine + 4 H(+) = [[Fe-S] cluster scaffold protein] + N(6)-[(R)-dihydrolipoyl]-L-lysyl-[protein] + 4 Fe(3+) + 2 hydrogen sulfide + 2 5'-deoxyadenosine + 2 L-methionine + 2 reduced [2Fe-2S]-[ferredoxin] [RHEA:16585]
  Cofactors: [4Fe-4S] cluster
  Location: Cytoplasm
  Evidence for the pathway: by sequence model

Pathway: protein lipoylation via endogenous pathway (protein modification) in Pasteurella multocida (strain Pm70).
